Transcription factor: NFATC1 (nuclear factor of activated T cells 1)
Species: Homo sapiens
Database: HTRIdb
Content: experimentally verified transcription factor binding to human genes, grouped by technique and paper

Chromatin Immunoprecipitation, PMID 19351910 (1):
- ICAM1 (intercellular adhesion molecule 1)
